Possible Homo sapiens genes, matched automatically to the figure's text: APOL4, APOL1, APOBEC1, FAS, ASS1, MAPT

Caption: A priori hypothesized biomarker pathways by which amyloid beta (Aβ)–tau–atrophy biomarkers might mediate the association of Alzheimer's disease (AD) risk factors and cognition. Rectangles represent manifest variables and ellipses represent latent variables. Each single‐headed arrow denotes a hypothesized unidirectional effect of one variable on another. For graphical simplicity, age, sex, education, and apolipoprotein E (APOE) ε4 is grouped although each AD risk factor is separately hypothesized to have unidirectional effect on white matter lesion (WML), cortical Aβ burden, tau latent variable (LV), atrophy LV, and cognitive outcome. Our analysis is premised on a conceptual Aβ–tau–atrophy pathologic pathway thought to mediate the association of AD risk factors and cognition. A priori, age, sex, years of education, and presence of APOE ε4 allele were specified to have direct effects on global Aβ, regional tau, regional atrophy, and WML, in addition to their direct effects on cognition. WML was hypothesized to have a direct effect on global Aβ, regional tau, and regional atrophy, in addition to its direct effect on cognition. Global Aβ was hypothesized to have a direct effect on regional tau and regional atrophy, in addition to its direct effect on cognition. In turn, the regional tau was hypothesized to have direct effect on regional atrophy, together with the direct effects of regional tau and regional atrophy on cognition. We note that the regional specificity of Aβ pathology was examined by including regional Aβ burden from all 31 ROIs instead of limiting the Aβ construct to the global cortical Aβ burden in the partial least squares structural equation modeling (PLS‐SEM). The estimated latent construct for the regional Aβ burden in the final PLS‐SEM involved all but bilateral entorhinal, amygdala, and hippocampus regions, suggesting the effect of Aβ being distributed across the cortex rather than localized in specific cortical regions in this cohort of all Aβ‐positive individuals. Therefore, Aβ construct of all PLS‐SEMs in this study was limited to global cortical Aβ burden.
Paper: Contribution of Alzheimer's biomarkers and risk factors to cognitive impairment and decline across the Alzheimer's disease continuum. Duygu Tosun, et al. Alzheimers Dement. 2022 Jul;18(7):1370-1382. PMC9014819, F1
Pathway figure: Contribution of Alzheimer's biomarkers and risk factors to cognitive impairment and decline across the Alzheimer's disease continuum
